Possible Homo sapiens genes, matched automatically to the figure's text: LBP, CD14, TLR4, TIRAP, MYD88, TRAF6, IRF3, IRF7, BAS

Caption: TLR4 signaling pathway (schematic). After LBP- and CD14-mediated LPS binding or FetA-mediated FFA binding, the TLR4/MD-2 complex recruits MyD88 or TRIF via TIRAP and TRAM.27 This action, in turn, induces (1) the MyD88-dependent pathway.29 MyD88 binds with the IRAK/TRAF6 complex (Complex I) and TAK1/TAB complex (Complex II), subsequently triggering the activation of IKK. IκBα is phosphorylated by activation of IKK and stimulates the translocation of NF-κB into the nucleus, where NF-κB leads to the production of ROS and proinflammatory cytokines. Complex II can also trigger the MAPK pathway and lead to the activation of p38, JNK and ERK1/2. This activation stimulates the translocation of AP-1 into the nucleus, and proinflammatory cytokines are subsequently transcribed. (2) In the MyD88-independent pathway,34 TLR4 is stimulated by LPS and associates with translocating chain-associated membrane protein (TRAM) and TIR-domain-containing adaptor-inducing interferon-β (TRIF). The dimerization of TRAM and TRIF activates the TRAF6-TAK1-IKK pathway. Alternatively, TBK1 kinase can activate interferon regulatory factor (IRF)3 by phosphorylating it. Activated IRF3 can migrate to the nucleus and act as a transcription factor. Interferon (IFN)-1β binds to activated IRF3 and subsequently activates the production proinflammatory cytokines. Furthermore, two potential targeting points blocking TLR4 signal-pathway have been found according to the literature: (a) FP7 blocks the TLR4 signaling pathway by targeting MD2 and CD14; (b) dioscin inhibits the TLR4 signaling pathway by decreasing NF-κB expression.
Paper: Toll-Like Receptor 4 and Inflammatory Micro-Environment of Pancreatic Islets in Type-2 Diabetes Mellitus: A Therapeutic Perspective. Zhaoping Wang, et al. Diabetes Metab Syndr Obes. 2020;13:4261-4272. PMC7666984, F1
Pathway figure: TLR4 signaling pathway (schematic)
